Arginine ABC transporter permease protein ArtM (artM, Z1091, UniProt P0AE32)

Organism: Escherichia coli K-12 MG1655
Location: Cell inner membrane; Multi-pass membrane protein
General function: Involved in transporter activity
Specific function: Part of the ABC transporter complex ArtPIQMJ involved in arginine transport. Probably responsible for the translocation of the substrate across the membrane

Reactions
L-Arginine + Adenosine triphosphate + Water => L-Arginine + Adenosine diphosphate + Phosphate + Hydrogen ion + ADP

Metabolites
Adenosine triphosphate; ADP; Hydrogen ion; L-Arginine; Phosphate; Water

Gene Ontology
Component: cell part; integral to membrane; intrinsic to membrane; membrane; membrane part
Function: transporter activity
Process: establishment of localization; transport

References
PMID 11258796, PMID 11206551